Pathway figure: Recent advances in producing food additive L‐malate: Chassis, substrate, pathway, fermentation regulation and application
Paper: Recent advances in producing food additive L‐malate: Chassis, substrate, pathway, fermentation regulation and application. Qiang Ding, et al. Microb Biotechnol. 2023 Apr;16(4):709-725. PMC10034640, F3

Caption: The metabolic pathway for L‐malate production. 1,3‐BPG; 3‐PG, 1,3‐diphosphoglycerate, 3‐phosphoglycerate; aceA, isocitrate lyase; aceB, malate synthase; ackA, acetate kinase gene; acnAB, aconitate hydratase; adhE, alcohol dehydrogenase gene; CIT, citrate; FUM, fumarate; fumB, fumarase; gltA, citrate synthase; ISO, isocitric acid; ldhA, lactate dehydrogenase gene; MAL, L‐malate; mdh, malate dehydrogenase; OAA, oxaloacetic acid; pflB, fFormic acid lyase gene; poxB, pyruvate oxidase gene; SCO, succinyl‐coA; sdhABCD, succinate dehydrogenase; SUC, succinate; sucABCD, succinyl‐CoA synthetase; α‐KG, α‐Ketoglutaric acid.
